Class: protein

Members:
- WIZ zinc finger: WIZ (WIZ zinc finger)
- zinc finger and BTB domain containing 7A: ZBTB7A (zinc finger and BTB domain containing 7A)

Target family: Zinc finger TFs